Data on one enzyme class from the literature (BRENDA) (part 2 of 2)

Molecular weight:
- 115000 Da (sucrose density gradient centrifugation); Pseudomonas sp. [Adams 1967]
- 12000 Da (gel filtration); Azospirillum brasilense [Watanabe 2007]
- 210100 Da (mass spectrometry); Saccharolobus solfataricus [Brouns 2006]
- 52290 Da (4 * 52290, calculated from sequence); Saccharolobus solfataricus [Brouns 2006]
- 54351 Da (2 * 57000 or 2 * 54351, gel filtration); Azospirillum brasilense [Watanabe 2007]
- 55185 Da (2 * 57000 or 2 * 55185, gel filtration); Azospirillum brasilense [Watanabe 2007]
- 57000 Da (2 * 57000 or 2 * 54351, gel filtration); Azospirillum brasilense [Watanabe 2007]
- 57000 Da (2 * 57000 or 2 * 55185, gel filtration); Azospirillum brasilense [Watanabe 2007]
- 62000 Da (2 * 62000, SDS-PAGE); Acinetobacter baylyi [Aghaie 2008]

pH optimum:
- 6 (assay at); Saccharolobus solfataricus [Nunn 2010]
- 7.5 (assay at); Saccharolobus solfataricus [Brouns 2006]
- 7.8; Saccharolobus solfataricus [Brouns 2006]
- 8 (assay at); Azospirillum brasilense [Park 2017, Son 2017]
- 8.5 (2,5-dioxopentanoate + NADP+); Pseudomonas sp. [Adams 1967]

pH range:
- 5.2 (not active below, 2,5-dioxopentanoate + NADP+); Pseudomonas sp. [Adams 1967]
- 6.7-8.2 (more than 50% of maximal activity); Saccharolobus solfataricus [Brouns 2006]

Temperature optimum:
- 25 °C (assay at); Azospirillum brasilense [Park 2017]
- 30 °C (assay at); Azospirillum brasilense [Son 2017]
- 70 °C (assay at); Saccharolobus solfataricus [Nunn 2010, Brouns 2006]

Thermal stability:
- 86 °C (half-life time: 18 min); Saccharolobus solfataricus [Brouns 2006]
- 90 °C (half-life time: below 10 min); Saccharolobus solfataricus [Brouns 2006]

Storage:
- -35°C, buffer E, pH 8.0, 250 mM imidazole; Azospirillum brasilense [Watanabe 2007]

Crystal structure:
- purified recombinant enzyme in apoform and in complex with NAD+, sitting-drop vapor diffusion method, mixing of 0.001 ml of 60 mg/ml protein in 40 mM Tris-HCl pH 8.0 with 0.001 ml of reservoir solution containing 16% PEG 3350, 0.1 M sodium cacodylate, pH 6.5, and 0.2 M magnesium chloride hexahydrate, equilibration against 0.05 ml of reservoir solution, X-ray diffraction structure determination and analysis at 2.25 A and 2.30 A resolution, molecular replacement structure modeling using the structure of succinic semialdehyde dehydrogenase (SSADH) from Homo sapiens (PDB ID 2W8R) as a search model for the apoenzyme, and the crystal structure of the apoform of AbKGSADH as a template for the NAD+-complexed AbKGSADH structure; Azospirillum brasilense [Son 2017]

Cloning:
- expressed as His6-tagged ycbD protein; Bacillus subtilis [Watanabe 2007]
- expression in Escherichia coli; Pseudomonas putida, Saccharolobus solfataricus [Aghaie 2008, Brouns 2006]
- expression in Escherichia coli BL21 (DE3); Acinetobacter baylyi [Aghaie 2008]
- gene araE, sequence comparisons of 3-hydroxypropionate producing ALDHs, recombinant expression of His6-tagged wild-type and mutant enzymes in Escherichia coli strain BL21(DE3)-T1; Azospirillum brasilense [Son 2017]
- KGSADH-II overexpressed as His6-tagged protein in Escherichia coli DH5alpha; Azospirillum brasilense [Watanabe 2007]
- KGSADH-III overexpressed as His6-tagged protein in Escherichia coli DH5alpha; Azospirillum brasilense [Watanabe 2007]
- recombinant expression of N-terminally His6-tagged wild-type and mutant KGSADH enzymes in Escherichia coli strain DH10beta; Azospirillum brasilense [Park 2017]

Purification:
- by gel filtration; Acinetobacter baylyi [Aghaie 2008]
- KGSADH-II purified on nickel-nitrilotriacetic acid spin column and by gel filtration; Azospirillum brasilense [Watanabe 2007]
- KGSADH-III purified on nickel-nitrilotriacetic acid spin column and by gel filtration; Azospirillum brasilense [Watanabe 2007]
- recombinant His6-tagged wild-type and mutant enzymes from Escherichia coli strain BL21(DE3)-T1 by nickel affinity chromatography, gel filtration, and ultrafiltration; Azospirillum brasilense [Son 2017]
- recombinant N-terminally His6-tagged wild-type and mutant KGSADH enzymes from Escherichia coli strain DH10beta by nickel affinity chromatography and ultrafiltration; Azospirillum brasilense [Park 2017]
- to homogeneity; Pseudomonas putida [Aghaie 2008]

Application:
- the ALDH branch including ycbD protein is designated the KGSADH subclass (type III); Bacillus subtilis [Watanabe 2007]
- three different types of KGSADH appear in the bacterial evolutional stage convergently; Azospirillum brasilense [Watanabe 2007]
- degradation (involved in an alternative pathway of D-glucarate metabolism); Acinetobacter baylyi, Pseudomonas putida [Aghaie 2008]

Enzyme: EC 1.2.1.26: 2,5-dioxovalerate dehydrogenase.
Names used:
- cf. EC 1.2.1.24; Azospirillum brasilense [Park 2017, Son 2017]
- AbKGSADH; Azospirillum brasilense [Park 2017, Son 2017]
- aldehyde dehydrogenase; Azospirillum brasilense [Park 2017, Son 2017]
- ALDH; Azospirillum brasilense [Park 2017, Son 2017]
- alpha-ketoglutarate semialdehyde dehydrogenase; Acinetobacter baylyi, Pseudomonas putida [Aghaie 2008]
- alpha-ketoglutarate-semialdehyde dehydrogenase; Azospirillum brasilense [Park 2017, Son 2017]
- alpha-ketoglutaric semialdehyde dehydrogenase; Bacillus subtilis, Azospirillum brasilense [Watanabe 2007]
- alpha-KGSA dehydrogenase; Acinetobacter baylyi, Pseudomonas putida [Aghaie 2008]
- alphaKGSA dehydrogenase; Bacillus subtilis, Azospirillum brasilense [Watanabe 2007]
- alphaKGSADH; Acinetobacter baylyi, Pseudomonas putida [Aghaie 2008]
- araE; Azospirillum brasilense [Park 2017, Son 2017]
- DopDH; Saccharolobus solfataricus [Brouns 2006]
- KGSADH; Bacillus subtilis, Azospirillum brasilense [Watanabe 2007, Park 2017, Son 2017]
- KGSADH-I; Azospirillum brasilense [Watanabe 2007]
- KGSADH-II; Azospirillum brasilense [Watanabe 2007]
- KGSADH-III; Azospirillum brasilense [Watanabe 2007]
- SSO3117; Saccharolobus solfataricus [Nunn 2010, Brouns 2006]
- ycbD protein; Bacillus subtilis [Watanabe 2007]

References:
[Adams 1967] Adams, E.; Rosso, G. alpha-Ketoglutaric semialdehyde dehydrogenase of Pseudomonas. Properties of the purified enzyme induced by hydroxyproline and of the glucarate-induced and constitutive enzymes (1967), J. Biol. Chem., 242, 1802-1814.
[Watanabe 2007] Watanabe, S.; Yamada, M.; Ohtsu, I.; Makino, K. alpha-ketoglutaric semialdehyde dehydrogenase isozymes involved in metabolic pathways of D-glucarate, D-galactarate, and hydroxy-L-proline. Molecular and metabolic convergent evolution (2007), J. Biol. Chem., 282, 6685-6695.
[Aghaie 2008] Aghaie, A.; Lechaplais, C.; Sirven, P.; Tricot, S.; Besnard-Gonnet, M.; Muselet, D.; de Berardinis, V.; Kreimeyer, A.; Gyapay, G.; Salanoubat, M.; Perret, A. New Insights into the Alternative D-Glucarate Degradation Pathway (2008), J. Biol. Chem., 283, 15638-15646.
[Nunn 2010] Nunn, C.E.; Johnsen, U.; Schoenheit, P.; Fuhrer, T.; Sauer, U.; Hough, D.W.; Danson, M.J. Metabolism of pentose sugars in the hyperthermophilic archaea Sulfolobus solfataricus and Sulfolobus acidocaldarius (2010), J. Biol. Chem., 285, 33701-33709.
[Brouns 2006] Brouns, S.J.; Walther, J.; Snijders, A.P.; van de Werken, H.J.; Willemen, H.L.; Worm, P.; de Vos, M.G.; Andersson, A.; Lundgren, M.; Mazon, H.F.; van den Heuvel, R.H.; Nilsson, P.; Salmon, L.; de Vos, W.M.; Wright, P.C.; Bernander, R.; van der Oost, J. Identification of the missing links in prokaryotic pentose oxidation pathways: evidence for enzyme recruitment (2006), J. Biol. Chem., 281, 27378-27388.
[Park 2017] Park, Y.S.; Choi, U.J.; Nam, N.H.; Choi, S.J.; Nasir, A.; Lee, S.G.; Kim, K.J.; Jung, G.Y.; Choi, S.; Shim, J.Y.; Park, S.; Yoo, T.H. Engineering an aldehyde dehydrogenase toward its substrates, 3-hydroxypropanal and NAD+, for enhancing the production of 3-hydroxypropionic acid (2017), Sci. Rep., 7, 17155 .
[Son 2017] Son, H.F.; Park, S.; Yoo, T.H.; Jung, G.Y.; Kim, K.J. Structural insights into the production of 3-hydroxypropionic acid by aldehyde dehydrogenase from Azospirillum brasilense (2017), Sci. Rep., 7, 46005 .